MNXR178232: RXN-13435.c

Reaction: (8Z,11Z,14Z)-eicosatrienoate + CoA = dihomo gamma-linolenoyl-CoA + H2O
Not balanced or not checked.
Compounds:
- (8Z,11Z,14Z)-eicosatrienoate (MNXM1370278; chebi:71589), C20H33O2, charge -1, SMILES CCCCC/C=C\C/C=C\C/C=C\CCCCCCC(=O)[O-]
- CoA (MNXM727276; chebi:57287), C21H32N7O16P3S, charge -4, SMILES CC(C)(COP(=O)([O-])OP(=O)([O-])OC[C@H]1O[C@@H](N2C=NC3=C2N=CN=C3N)[C@H](O)[C@@H]1OP(=O)([O-])[O-])[C@@H](O)C(=O)NCCC(=O)NCCS
- dihomo gamma-linolenoyl-CoA (MNXM729586; seedM:cpd28752)
- H2O (WATER; mnx:WATER), H2O, charge 0, SMILES [H]O[H]
EC numbers: 3.1.2.2 (palmitoyl-CoA hydrolase)

The same reaction in each source database:
- ModelSEED rxn28222 (RXN-13435.c): H2O + dihomo gamma-linolenoyl-CoA = CoA + H+ + 8,11,14-Icosatrienoate
